MSHA biogenesis protein MshL
KEGG ortholog K12282
Symbol: mshL

Functional classification:
- KEGG Orthology (KO) > Brite Hierarchies > Protein families: signaling and cellular processes > Secretion system
- Secretion system > Type II secretion system > MSHA pilus biogenesis protein

Cross-references:
- COG: COG1450

References:
- Hase CC et al. Genetic characterization of mannose-sensitive hemagglutinin (MSHA)-negative mutants of Vibrio cholerae derived by Tn5 mutagenesis. Gene 150:17-25 (1994) PMID:7959047
